Organism: Drosophila melanogaster
Source: FlyPhoneDB2

Ligand -> receptor pairs (+ joins subunits):
- spi -> Egfr (high rank; annotation)
- aos -> Egfr (high rank; annotation)
- grk -> Egfr (high rank; annotation)
- Krn -> Egfr (high rank; annotation)
- vn -> Egfr (high rank; annotation)
- boss -> sev (high rank; annotation)

Ligand-side genes: Krn; aos (Protein giant-lens); boss (Protein bride of sevenless); grk (Protein gurken); spi (Protein spitz); vn (Protein vein)
Receptor genes: Egfr (Epidermal growth factor receptor); sev (Protein sevenless)

Signalling family: EGFR signaling pathway